Compound: Citronellate
KEGG compound C16462
Also called: Citronellic acid; 3,7-Dimethyl-6-octenoic acid

[Properties]
  Formula: C10H18O2
  Exact mass: 170.1307
  Mol weight: 170.25

[Reactions]
  (R)-(+)-Citronellal + NAD+ + H2O <=> Citronellate + NADH + H+ (R08087, EC 1.2.1.-)
  Citronellate + CoA + ATP <=> Citronellyl-CoA + AMP + Diphosphate (R08088, EC 6.2.1.-)
  (S)-(-)-Citronellal + NAD+ + H2O <=> Citronellate + NADH + H+ (R08096, EC 1.2.1.-)

[Pathways]
  Pinene, camphor and geraniol degradation (map00907)
  Microbial metabolism in diverse environments (map01120)

[Classification]
  Lipids > FA  Fatty acyls > FA01 Fatty Acids and Conjugates > FA0102 Branched fatty acids

[Cross-references]
  CAS: 502-47-6
  PubChem: 47205758
  ChEBI: 80507
  LIPIDMAPS: LMFA01020104
  NIKKAJI: J11.776E
